Ortholog: biotin carboxyl carrier protein
KEGG ortholog K15037

[Reactions catalysed]
  ATP + Acetyl-CoA + HCO3- <=> ADP + Orthophosphate + Malonyl-CoA (R00742)
  ATP + Propanoyl-CoA + HCO3- <=> ADP + Orthophosphate + (S)-Methylmalonyl-CoA (R01859)

[Pathways]
  Valine, leucine and isoleucine degradation (map00280)
  Glyoxylate and dicarboxylate metabolism (map00630)
  Propanoate metabolism (map00640)
  Carbon fixation pathways in prokaryotes (map00720)
  Metabolic pathways (map01100)
  Biosynthesis of secondary metabolites (map01110)
  Microbial metabolism in diverse environments (map01120)
  Carbon metabolism (map01200)

[Modules]
  Hydroxypropionate-hydroxybutylate cycle (M00375)
  Propanoyl-CoA metabolism, propanoyl-CoA => succinyl-CoA (M00741)

[Cross-references]
  COG: COG0511

[References]
  Ramos-Vera WH et al. Identification of missing genes and enzymes for autotrophic carbon fixation in crenarchaeota. J Bacteriol 193:1201-11 (2011) doi:10.1128/JB.01156-10
  Chuakrut S et al. Characterization of a bifunctional archaeal acyl coenzyme A carboxylase. J Bacteriol 185:938-47 (2003) doi:10.1128/JB.185.3.938-947.2003
